A KEGG ortholog group

## Pathways
* Adrenergic signaling in cardiomyocytes (map04261)
* Cadherin signaling (map04519)

## Diseases
* Dilated cardiomyopathy (H00294)
* Long QT syndrome (H00720)
* Brugada syndrome (H00728)
* Sick sinus syndrome (H00729)
* Familial idiopathic ventricular fibrillation (H00730)
* Atrial fibrillation (H00731)
* Progressive cardiac conduction defect (PCCD) (H01263)
* Sudden infant death syndrome (H02964)

## Functional classification
* KEGG Orthology (KO) > Brite Hierarchies > Protein families: signaling and cellular processes > Ion channels
* Ion channels > Voltage-gated cation channels > Sodium channel, voltage-gated (Nav)

Name of this ortholog: voltage-gated sodium channel type V alpha
KEGG ortholog K04838
Symbol: SCN5A, NAV1.5

## Genes in model organisms
* Homo sapiens (human): SCN5A
* Mus musculus (house mouse): Scn5a
* Rattus norvegicus (rat): Scn5a
* Danio rerio (zebrafish): scn5lab, scn12aa

## Cross-references
* GO: 0005248
* TC: 1.A.1.10.3

## References
* Zhang H et al. Reporting sodium channel activity using calcium flux: pharmacological promiscuity of cardiac Nav1.5. Mol Pharmacol 87:207-17 (2015) doi:10.1124/mol.114.094789
